Sptb (MGI:MGI:98387)
GO-CAM causal activity model. Organism: Mus musculus.

Annotated activities:
- Sptb has actin binding [direct assay: PMID 20585040]
- Sptb has actin filament binding [direct assay: PMID 20585040]
- Sptb acts causally upstream of or within hemopoiesis [mutant phenotype: PMID 9373273]
- Sptb acts causally upstream of or within porphyrin-containing compound biosynthetic process (occurs in erythrocyte) [mutant phenotype: PMID 658175]
- Sptb acts causally upstream of or within plasma membrane organization (occurs in erythrocyte) [mutant phenotype: PMID 9373263]
- Sptb has protein binding; input Spta1 [physical interaction: PMID 20585040]
Other statements:
- Sptb (located in cortical cytoskeleton (part of erythrocyte)) [direct assay: PMID 18723693]
- Sptb (located in membrane (part of erythrocyte)) [direct assay: PMID 18723693]
- Sptb (located in plasma membrane) [direct assay: PMID 14627610]
- Sptb (located in spectrin-associated cytoskeleton (part of erythrocyte)) [mutant phenotype: PMID 6234993]